# ZFP36
Organism: Homo sapiens
Identifier: P26651
Protein name: mRNA decay activator protein ZFP36

Regulation collected from pathway and interaction resources:
MAPKAPK2 (MAP kinase-activated protein kinase 2) inhibits (majority of sources) or activates ZFP36 [HINT, HPRD, HPRD-phos, KEGG-MEDICUS, PhosphoPoint, PhosphoSite, REACH, RLIMS-P, Reactome, SIGNOR, SPIKE, Sparser, dbPTM, iPTMnet, phosphoELM; PMID 14688255, 18326031, 18669648, 15535838, 16508015, 19416727, 19542371, 20595389, 21776382, 22428854, 23028406, 23272005, 23602935, 24705157, 25535763, 26926077, 27220464, 27597652, 27708140, 28659609, 29444957, 33987205, 34090459, 20599781, 15014438]
MAPK1 (Mitogen-activated protein kinase 1) activates ZFP36 [HPRD, HPRD-phos, PhosphoPoint, PhosphoSite, SIGNOR, Wang, phosphoELM; PMID 7768935, 95286626, 16262601]
MAPK14 (Mitogen-activated protein kinase 14) activates (majority of sources) or inhibits ZFP36 [NetworKIN, SIGNOR, SPIKE; PMID 17570479, 25815583, 20599781]
MAP3K1 (Mitogen-activated protein kinase kinase kinase 1) activates ZFP36 [SignaLink3; PMID 21921033]
MAPK3 (Mitogen-activated protein kinase 3) activates ZFP36 [NetworKIN, Wang; PMID 17570479]
MYC (Myc proto-oncogene protein) inhibits ZFP36 [SPIKE; PMID 17093053]
TRAF2 (TNF receptor-associated factor 2) activates ZFP36 [SignaLink3; PMID 21921033]
Signalling regulators without a cited paper, each activates ZFP36: BUB1, CLK2, DYRK2, RPS6KA2, STK17A [PhosphoNetworks, Wang]
STAT3 (Signal transducer and activator of transcription 3) induces transcription of ZFP36 [ARACNe-GTEx, ENCODE-proximal, GEREDB, NTNU.Curated, TRRUST, DoRothEA confidence A; PMID 19542371, 21606497, 22865915]
AR (Androgen receptor) regulates transcription of ZFP36 [HTRIdb; PMID 20610535]
CREB1 (Cyclic AMP-responsive element-binding protein 1) induces transcription of ZFP36 [TFactS; PMID 14973073]
ELK1 (ETS domain-containing protein Elk-1) induces transcription of ZFP36 [ExTRI, NTNU.Curated, TRRUST, DoRothEA confidence D; PMID 22433566]
MYC (Myc proto-oncogene protein) induces transcription of ZFP36 [ARACNe-GTEx, HTRI, HTRIdb, DoRothEA confidence D; PMID 12695333]
NR1I2 (Nuclear receptor subfamily 1 group I member 2) induces transcription of ZFP36 [HTRI, HTRIdb, DoRothEA confidence D; PMID 19129222]
SMAD3 (SMAD family member 3) induces transcription of ZFP36 [RegNetwork, TFactS, TRED, TRRUST, DoRothEA confidence A; PMID 12754205]
SMAD4 (SMAD family member 4) induces transcription of ZFP36 [RegNetwork, TFactS, TRED, TRRUST, DoRothEA confidence A; PMID 12754205]
hsa-miR-29a-3p targets the mRNA of ZFP36 [miRTarBase; PMID 23401122, 26356262]
hsa-miR-182-5p targets the mRNA of ZFP36 [miRTarBase; PMID 36148947]
hsa-miR-346 targets the mRNA of ZFP36 [miRTarBase; PMID 21611196]
hsa-miR-934 targets the mRNA of ZFP36 [miRTarBase; PMID 37744530]
Phosphorylation at Ser52 by MAPKAPK2 [HPRD, KEA, REACH, RLIMS-P, Sparser; PMID 14688255, 15535838, 19416727, 19542371, 20595389, 21776382, 22428854, 23028406, 23272005, 23602935, 24705157, 27597652, 27708140, 28659609, 29444957, 33987205, 34090459]
Phosphorylation at Ser60 by MAPKAPK2 [HPRD, KEA, REACH, Reactome, SIGNOR, dbPTM; PMID 14688255, 25535763, 26926077, 15014438]
Phosphorylation at Ser66 by MAPKAPK2 [SIGNOR; PMID 14688255]
Phosphorylation at Ser113 by MAPKAPK2 [SIGNOR; PMID 14688255]
Phosphorylation at Ser184 by MAPKAPK2 [SIGNOR; PMID 14688255]
Phosphorylation at Ser186 by MAPKAPK2 [HPRD, KEA, REACH, RLIMS-P, Reactome, SIGNOR, Sparser, dbPTM; PMID 14688255, 18669648, 16508015, 19416727, 19542371, 20595389, 21776382, 23272005, 24705157, 26926077, 27220464, 29444957, 33987205, 34090459, 15014438]
Phosphorylation at Ser228 by MAPK1 [HPRD, KEA, SIGNOR; PMID 7768935, 95286626, 16262601]
Binding partners, no direction known: CCDC85B [HPRD, SPIKE; PMID 16189514]; CNOT1 [DIP, HINT, IntAct; PMID 23644599]; EDC3 [HPRD, SPIKE; PMID 16364915, 17145710]; EXOSC8 [HPRD, SPIKE; PMID 15231747, 17145710]; NUP214 [HPRD, Lit-BM-17; PMID 14766228]; SFN [HPRD, SPIKE; PMID 11886850, 16189514]; SH3KBP1 [ELM, Lit-BM-17; PMID 20221403]; UPF2 [HPRD, SPIKE; PMID 15231747]; XRN1 [HINT, HPRD, Lit-BM-17; PMID 21964062, 15231747]; YWHAB [HINT, HPRD, SPIKE; PMID 14688255, 17170118, 11886850, 16189514]; YWHAG [HPRD, SPIKE; PMID 11886850, 16189514]; YWHAH [HPRD, Lit-BM-17; PMID 11886850]

Intercellular roles and location: intracellular
SignaLink pathways: Receptor tyrosine kinase